Reaction: 5-hydroxy-2-oxopentanoate (MNXM10310) = 2-oxobutanoate (MNXM159)
Not balanced or not checked.
Compounds:
- 5-hydroxy-2-oxopentanoate (MNXM10310; metacycM:CPD-9727), C5H7O4, charge -1, SMILES O=C([O-])C(=O)CCCO
- 2-oxobutanoate (MNXM159; chebi:16763), C4H5O3, charge -1, SMILES CCC(=O)C(=O)[O-]

The same reaction in each source database:
- MetaCyc: 2-oxobutanoate => 5-hydroxy-2-oxopentanoate
- ModelSEED: 2-Oxobutyrate = 5-hydroxy-2-oxopentanoate

Names: RXN-9167.c

Source identifiers: MetaCyc RXN-9167, ModelSEED rxn25411
MetaNetX MNXR122669
